4-Carboxymuconolactone (cpd00938) in ModelSEED biochemistry

formula C7H4O6, charge -2, mass 184.0; SMILES O=C([O-])C[C@]1(C(=O)[O-])C=CC(=O)O1; InChIKey DHCUIDTZCMREHG-ZETCQYMHSA-L

Synonyms: (2-carboxy-2,5-dihydro-5-oxofuran-2-yl)-acetate; (2R)-2-(carboxylatomethyl)-5-oxo-2,5-dihydrofuran-2-carboxylate; (R)-2-(carboxymethyl)-5-oxo-2,5-dihydro-2-furoate; 2-(carboxylatomethyl)-5-oxo-2,5-dihydro-2-furoate dianion; 2-(carboxylatomethyl)-5-oxo-2,5-dihydrofuran-2-carboxylate; 2-(carboxylatomethyl)-5-oxo-2,5-dihydrofuran-2-carboxylate dianion; 2-(carboxylatomethyl)-5-oxo-2,5-dihydrofuran-2-carboxylate(2-); 2-(carboxymethyl)-5-oxo-2,5-dihydro-2-furoate

KEGG C01278; MetaCyc CPD-7737; ChEBI 57979, 58771; BiGG 2c25dho, 4cml

Consumed in:
- 4-Carboxymuconolactone <=> H+ + 3-Carboxy-cis,cis-muconate (rxn02369, EC 5.5.1.2)
- 4-Carboxymuconolactone => CO2 + 3-oxoadipate-enol-lactone (rxn02483, EC 4.1.1.44)